GCLM (Homo sapiens): relations recorded in PathBank
These relations were computed from reaction records, so a cited paper may support only one of the underlying steps.

GCLM catalyses a step that follows the step catalysed by AADAT [PMID 9675072, 12126930, 16608839, 18620547]; ACSS2; ASNS [PMID 2564390, 2886907, 7826375, 9675072, 10515893, 10733484 and 2 more]; BCAT1 [PMID 6933702, 7826375, 9165094, 9675072, 10515893, 10733484 and 3 more]; EPRS1; FTCD [PMID 7826375, 7901203, 9675072, 10515893, 10733484, 10773664 and 3 more]; GGT1 [PMID 9080, 19463, 2573352, 7826375, 8813074, 9675072 and 7 more]; ITPK1; NME6 [PMID 1968061, 3511062]; NMNAT2; PFAS [PMID 7826375, 8110788, 9675072, 10515893, 10733484, 12663448 and 2 more]; PIK3CA; PKLR [PMID 1968061, 3511062]; PRPS1L1; PSAT1 [PMID 9675072, 12633500, 16608839]; SLC3A1; SLC7A9; TAT [PMID 6128088, 7826375, 7999802, 9675072, 10515893, 10733484 and 5 more].
GCLM catalyses a step that precedes the step catalysed by AK3; GAPDH; ITPK1; NME6; NUDT5; PIK3CA.